Text mining of the figure suggests these Homo sapiens genes: MICA, RNASE2, RNASE3

Caption: Schematic representation of the two degradation pathways followed by MicA. RNase E and RNase III are represented by scissors and pliers, respectively. The two different pathways for MicA degradation are shown on the left side. The possible associations of MicA with its targets are also depicted. In the wild-type, MicA and the targets should be fully degraded as a result of both degradation pathways in cooperation with the exoribonucleolytic activity. In the RNase III− mutant, the MicA-target dependent degradation by RNase III is blocked. As a result, some degradation intermediates are stabilized and can be detected, namely the target and MicA strands that have interacted but could not be cleaved by RNase III. ompA being the main target of MicA, its species are over-represented. When additionally the ompA target mRNA is absent, the respective degradation intermediate is no longer present in the cell and, as a consequence, there is a reduced level of transcripts detected with probes complementary to MicA-targets.
Paper: Regulation of the small regulatory RNA MicA by ribonuclease III: a target-dependent pathway. Sandra C. Viegas, et al. Nucleic Acids Res. 2011 Apr;39(7):2918-2930. PMC3074148, Figure 5
Pathway figure: Schematic representation of the two degradation pathways followed by MicA
